chitin degradation locus of Salmonella enterica (PUL0571)

Experimentally studied polysaccharide utilization locus (dbCAN-PUL).
Substrate: chitin
Direction: degradation
Organism: Salmonella enterica
Genome: AE006468.2, 1390110-1397061
Loci: nadE-osmE-chbACBDFG
Evidence: Northern Blot
PMID: 19638370
CAZyme families: GH4
Paper: Caught at its own game: regulatory small RNA inactivated by an inducible transcript mimicking its target. 19638370, Genes Dev. 2009 Sep 1;23(17):2004-15. doi: 10.1101/gad.541609. Epub 2009 Jul 28.

A relevant, yet little recognized feature of antisense regulation is the possibility of switching roles between regulatory and regulated RNAs. Here we show that induction of a Salmonella gene relies on the conversion of a small RNA from effector to regulatory target. The chiP gene (formerly ybfM), identified and characterized in the present study, encodes a conserved enterobacterial chitoporin required for uptake of chitin-derived oligosaccharides. In the absence of inducer, chiP is kept silent by the action of a constitutively made small RNA, ChiX (formerly SroB, RybC), which pairs with a sequence at the 5' end of chiP mRNA. Silencing is relieved in the presence of chitooligosaccharides due to the accumulation of an RNA that pairs with ChiX and promotes its degradation. Anti-ChiX RNA originates from an intercistronic region of the chb operon, which comprises genes for chitooligosaccharide metabolism and whose transcription is activated in the presence of these sugars. We present evidence suggesting that the chb RNA destabilizes ChiX sRNA by invading the stem of its transcription terminator hairpin. Overall, our findings blur the distinction between effector and target in sRNA regulation, raising the possibility that some of the currently defined targets could actually be inhibitors of sRNA function.

Genes in order:

STM1310 (nadE), 1-828 (-): NAD synthetase
STM1311 (osmE), 1047-1388 (+): transcriptional activator of ntrL gene
STM1312 (celA), 1689-2009 (+): transporter, TC 4.A.3.2.7
STM1313 (celB), 2092-3450 (+): transporter, TC 4.A.3.2.1
STM1314 (celC), 3501-3848 (+): transporter, TC 4.A.3.2.1
STM1315 (celD), 3859-4701 (+): transcription factor, HTH_AraC,HTH_AraC,DBD-SUPERFAMILY + 0035607
STM1316 (celF), 4826-6181 (+): CAZyme, GH4
STM1317 (celG), 6194-6952 (+): putative glucosidase